CYP2C19 protein (gene CYP2C19, UniProt A8E652, BMDBP01474)

Organism: Bos taurus
Type: enzyme
General function: Secondary metabolites biosynthesis, transport and catabolism

Associated metabolites
Iron; Heme